# AT5G64120
Organism: Arabidopsis thaliana

Receptors in cell-cell communication lists:
1. RGS1 (Regulator of G protein signaling 1): listed by PlantPhoneDB; from BIOGRID